# Mutation-caused aberrant PSEN1 to anterograde axonal transport
KEGG network element N01017, Homo sapiens
Type: Variant

[Definition]
PSEN1* -> GSK3B -| (KIF5+KLC)

[Steps]
1. PSEN1* activates GSK3B.
2. GSK3B inhibits (KIF5+KLC) ((KIF5A, KIF5B, KIF5C)+(KLC1, KLC2, KLC3, KLC4)).

[Variants]
5663v1 (PSEN1*)  PSEN1 mutation

[Genes]
PSEN1; presenilin 1 (GeneID 5663)
GSK3B; glycogen synthase kinase 3 beta (GeneID 2932)
KIF5A; kinesin family member 5A (GeneID 3798)
KIF5B; kinesin family member 5B (GeneID 3799)
KIF5C; kinesin family member 5C (GeneID 3800)
KLC1; kinesin light chain 1 (GeneID 3831)
KLC2; kinesin light chain 2 (GeneID 64837)
KLC3; kinesin light chain 3 (GeneID 147700)
KLC4; kinesin light chain 4 (GeneID 89953)

[Network maps]
Alzheimer disease (nt06460)
Pathways of neurodegeneration (nt06466)

[Pathways]
Alzheimer disease (hsa05010)

[Diseases]
Alzheimer disease (H00056)

[References]
Pigino G et al. Alzheimer's presenilin 1 mutations impair kinesin-based axonal transport. J Neurosci 23:4499-508 (2003) doi:10.1523/JNEUROSCI.23-11-04499.2003
Roy S et al. Axonal transport defects: a common theme in neurodegenerative diseases. Acta Neuropathol 109:5-13 (2005) doi:10.1007/s00401-004-0952-x
Dolma K et al. Presenilin influences glycogen synthase kinase-3 beta (GSK-3beta) for kinesin-1 and dynein function during axonal transport. Hum Mol Genet 23:1121-33 (2014) doi:10.1093/hmg/ddt505
Wang ZX et al. Axonal transport defects in Alzheimer's disease. Mol Neurobiol 51:1309-21 (2015) doi:10.1007/s12035-014-8810-x
